3-Aminobutanoyl-CoA (cpd03044) in ModelSEED biochemistry

formula C25H40N8O17P3S, charge -3, mass 850.0; SMILES CC([NH3+])CC(=O)SCCNC(=O)CCNC(=O)[C@H](O)C(C)(C)COP(=O)([O-])OP(=O)([O-])OC[C@H]1O[C@@H](n2cnc3c(N)ncnc32)[C@H](O)[C@@H]1OP(=O)([O-])[O-]; InChIKey CCSDHAPTHIKZLY-RMNRSTNRSA-K

Synonyms: (S)-3-aminobutanoyl-CoA; 3-Aminobutyryl-CoA; 3-aminobutyryl-CoA; CPD-19747; L-3-aminobutanoyl-CoA; L-3-aminobutyryl-CoA

KEGG C05117; MetaCyc CPD-19747, CPD-672

Formed in:
- Acetyl-CoA + (S)-5-Amino-3-oxohexanoate <=> Acetoacetate + 3-Aminobutanoyl-CoA (rxn20665, EC 2.3.1.247)
Consumed in:
- 3-Aminobutanoyl-CoA <=> NH3 + Crotonyl-CoA (rxn18959, EC 4.3.1.14)
- 2-Oxoglutarate + 3-Aminobutanoyl-CoA <=> L-Glutamate + Acetoacetyl-CoA (rxn43849, EC 2.6.1.111)